EC 1.1.1.223: isopiperitenol dehydrogenase (BRENDA)
Synonyms: (2)-isopiperitenol dehydrogenase, isopiperitenol dehydrogenase 1, isopiperitenol dehydrogenase 2, ISPD1, ISPD2, PK-ISPD1, PK-ISPD2, PT-ISPD2
KEGG pathways: Biosynthesis of secondary metabolites; Monoterpenoid biosynthesis
MetaCyc pathways: menthol biosynthesis

Protein in Mentha x piperita: peppermint [Kjonaas 1985, McConkey 2000]; sterile cross between Mentha spicata and Mentha aquatica [Ringer 2005]; Q5C9I9 [Rahimi 2017]
Natural substrates and products in Mentha x piperita: (-)-trans-isopiperitenol + NAD+ <=> (-)-isopiperitenone + NADH (central enzyme in menthol biosynthesis pathway) [Kjonaas 1985, McConkey 2000]
Substrates and products in Mentha x piperita: (+)-cis-isopiperitenol + NAD+ <=> (+)-isopiperitenone + NADH + H+ [Kjonaas 1985]; (+)-isomenthol + NAD+ -> (+)-isomenthone + NADH (activity less than 2% of that of (-)-trans-isopiperitenol) [Kjonaas 1985]; (+)-trans-isopiperitenol + NAD+ -> (+)-isopiperitenone + NADH (95% activity of that of (-)-trans-isopiperitenol) [Kjonaas 1985]; (+)-trans-pulegol + NAD+ -> (R)-pulegone + NADH (19% activity of that of (-)-trans-isopiperitenol) [Kjonaas 1985]; (+,-)-cis-isopiperitenol + NAD+ -> (+,-)-isopiperitenone [Kjonaas 1985]; (-)-trans-isopiperitenol + NAD+ <=> (-)-isopiperitenone + NADH (preferred substrate, not readily reversible in pH range 6.5-10.5) [Kjonaas 1985]; (-)-trans-isopiperitenol + NADP+ -> (-)-isopiperitenone + NADPH + H+ [Kjonaas 1985, Ringer 2005]; (-)-trans-isopiperitenol + NAD+ <=> (-)-isopiperitenone + NADH [McConkey 2000]
Cofactors in Mentha x piperita: FAD completely ineffective [Kjonaas 1985]; NAD+ [Kjonaas 1985]; NADP+ (less than 10% of the activity with NAD) [Kjonaas 1985]; NADP+ [Ringer 2005]
Metals and ions in Mentha x piperita: Hg2+ (complete inhibition at 0.1 mM) [Kjonaas 1985]
Inhibitors (-) in Mentha x piperita: iodacetamide (slight inhibition) [Kjonaas 1985]; N-ethylmaleimide (slight inhibition) [Kjonaas 1985]; p-hydroxymercuribenzoate (complete inhibition at 0.025 nM) [Kjonaas 1985]
KM in Mentha x piperita: 0.017 mM for NAD+ [Kjonaas 1985]; 0.02 mM for (+)-trans-isoperitenol [Kjonaas 1985]; 0.02 mM for (-)-trans-isoperitenol [Kjonaas 1985]; 0.08 mM for (-)-cis-isoperitenol [Kjonaas 1985]; 0.08 mM for (+)-cis-isopiperitenol [Kjonaas 1985]; 2.5 mM for NADP+ [Kjonaas 1985]
Expression in Mentha x piperita: up-regulated (water stress increases the gene expression levels of trans-isopiperitenol dehydrogenase Ipd, isopiperitenone reductase Ipr, and menthofuran synthase Mfs. Essential oil components menthol, menthofuran, and plugene are positively correlated with genes expression) [Rahimi 2017]
Localisation in Mentha x piperita: soluble [Kjonaas 1985]
Source tissue in Mentha x piperita: leaf [Kjonaas 1985]
Molecular weight in Mentha x piperita: 66000 Da (gel filtration) [Kjonaas 1985]
pH optimum in Mentha x piperita: 8.5-10.5 [Kjonaas 1985]
pH range in Mentha x piperita: 7.5-11 (half maximum activity at both pH) [Kjonaas 1985]
Stability in Mentha x piperita: stabilized with bovine serum albumin [Kjonaas 1985]
Cloning in Mentha x piperita: expressed in Escherichia coli [Ringer 2005]
Names used in Mentha x piperita: (2)-isopiperitenol dehydrogenase [Ringer 2005]

Protein in Perilla frutescens var. hirtella: PT-ISPD2 (W5VJM4), PK-ISPD1 (W5VJT8) (PK-ISPD1 (W5VJT8): PK-type, not found in not found in PT-type strains nos. 5598 and 5601) [Sato-Masumoto 2014]
Natural substrates and products in Perilla frutescens var. hirtella: (-)-cis-isopiperitenol + NAD+ <=> (-)-isopiperitenone + NADH + H+ [Sato-Masumoto 2014]; (-)-cis-isopiperitenol + NAD+ => (-)-isopiperitenone + NADH + H+ [Sato-Masumoto 2014]
Substrates and products in Perilla frutescens var. hirtella: (-)-trans-isopiperitenol + NAD+ <=> (-)-isopiperitenone + NADH + H+ [Sato-Masumoto 2014]; ISPD1 has broader substrate specificity than ISPD2 [Sato-Masumoto 2014]; ISPD2 has a greater substrate specificity compared to ISPD1 [Sato-Masumoto 2014]
Cofactors in Perilla frutescens var. hirtella: NAD+ [Sato-Masumoto 2014]; NADH [Sato-Masumoto 2014]
Function in Perilla frutescens var. hirtella: metabolism (the enzyme is involved in the biosynthetic pathways of oil constituents (PA-type, PT-type, and PK-type) in Perilla, putative pathways, overview) [Sato-Masumoto 2014]; metabolism (the enzyme is involved in the biosynthetic pathways of oil constituents (PA-type, PT-type, and PK-type) in Perilla, putative pathways, overview. (-)-cis-Isopiperitenol is an intermediate for the piperitenone biosynthesis of perilla) [Sato-Masumoto 2014]; physiological function (isozyme ISPD1 is less likely to be involved in oxidation of isopiperitenol) [Sato-Masumoto 2014]; physiological function (isozyme ISPD2 is likely to be involved in oxidation of isopiperitenol) [Sato-Masumoto 2014]
Source tissue in Perilla frutescens var. hirtella: leaf (young) [Sato-Masumoto 2014]
Cloning in Perilla frutescens var. hirtella: gene PK-ISPD1, DNA and amino acid sequence determination and analysis, sequence comparisons, recombinant expression of His-tagged enzyme in Escherichia coli strain TOP10F' [Sato-Masumoto 2014]; gene PT-ISPD2, DNA and amino acid sequence determination and analysis, sequence comparisons, recombinant expression of His-tagged enzyme in Escherichia coli strain TOP10F' [Sato-Masumoto 2014]
Purification in Perilla frutescens var. hirtella: recombinant His-tagged enzyme from Escherichia coli strain TOP10F' [Sato-Masumoto 2014]
Names used in Perilla frutescens var. hirtella: isopiperitenol dehydrogenase 1 [Sato-Masumoto 2014]; isopiperitenol dehydrogenase 2 [Sato-Masumoto 2014]; ISPD1 [Sato-Masumoto 2014]; ISPD2 [Sato-Masumoto 2014]; PK-ISPD1 [Sato-Masumoto 2014]; PK-ISPD2 [Sato-Masumoto 2014]; PT-ISPD2 [Sato-Masumoto 2014]

Protein in Perilla frutescens: PT-ISPD2 (W5VJJ6) (PT-type) [Sato-Masumoto 2014]
Natural substrates and products in Perilla frutescens: (-)-cis-isopiperitenol + NAD+ => (-)-isopiperitenone + NADH + H+ [Sato-Masumoto 2014]
Substrates and products in Perilla frutescens: ISPD2 has a greater substrate specificity compared to ISPD1 [Sato-Masumoto 2014]
Cofactors in Perilla frutescens: NAD+ [Sato-Masumoto 2014]
Function in Perilla frutescens: metabolism (the enzyme is involved in the biosynthetic pathways of oil constituents (PA-type, PT-type, and PK-type) in Perilla, putative pathways, overview. (-)-cis-Isopiperitenol is an intermediate for the piperitenone biosynthesis of perilla) [Sato-Masumoto 2014]; physiological function (isozyme ISPD2 is likely to be involved in oxidation of isopiperitenol) [Sato-Masumoto 2014]
Source tissue in Perilla frutescens: leaf (young) [Sato-Masumoto 2014]
Cloning in Perilla frutescens: gene PT-ISPD2, DNA and amino acid sequence determination and analysis, sequence comparisons, recombinant expression of His-tagged enzyme in Escherichia coli strain TOP10F' [Sato-Masumoto 2014]
Purification in Perilla frutescens: recombinant His-tagged enzyme from Escherichia coli strain TOP10F' [Sato-Masumoto 2014]
Names used in Perilla frutescens: isopiperitenol dehydrogenase 2 [Sato-Masumoto 2014]; ISPD2 [Sato-Masumoto 2014]; PT-ISPD2 [Sato-Masumoto 2014]

Protein in Perilla frutescens var. hirtella 5712: PT-ISPD2 (W5VJM4), PK-ISPD1 (W5VJT8) (PK-ISPD1 (W5VJT8): PK-type, not found in not found in PT-type strains nos. 5598 and 5601) [Sato-Masumoto 2014]
Natural substrates and products in Perilla frutescens var. hirtella 5712: (-)-cis-isopiperitenol + NAD+ => (-)-isopiperitenone + NADH + H+ [Sato-Masumoto 2014]; (-)-cis-isopiperitenol + NAD+ <=> (-)-isopiperitenone + NADH + H+ [Sato-Masumoto 2014]
Substrates and products in Perilla frutescens var. hirtella 5712: (-)-trans-isopiperitenol + NAD+ <=> (-)-isopiperitenone + NADH + H+ [Sato-Masumoto 2014]; ISPD2 has a greater substrate specificity compared to ISPD1 [Sato-Masumoto 2014]; ISPD1 has broader substrate specificity than ISPD2 [Sato-Masumoto 2014]

Protein in Perilla frutescens 5598: PT-ISPD2 (W5VJJ6) (PT-type) [Sato-Masumoto 2014]
Natural substrates and products in Perilla frutescens 5598: (-)-cis-isopiperitenol + NAD+ => (-)-isopiperitenone + NADH + H+ [Sato-Masumoto 2014]
Substrates and products in Perilla frutescens 5598: ISPD2 has a greater substrate specificity compared to ISPD1 [Sato-Masumoto 2014]

References:
[Kjonaas 1985] Kjonaas, R.B.; Venkatachalam, K.V.; Croteau, R. Metabolism of monoterpenes: oxidation of isopiperitenol to isopiperitenone, and subsequent isomerization to piperitenone by soluble enzyme preparations from peppermint (Mentha piperita) leaves (1985), Arch. Biochem. Biophys., 238, 49-60.
[McConkey 2000] McConkey, M.E.; Gershenzon, J.; Croteau, R.B. Developmental regulation of monoterpene biosynthesis in the glandular trichomes of peppermint (2000), Plant Physiol., 122, 215-223.
[Ringer 2005] Ringer, K.L.; Davis, E.M.; Croteau, R. Monoterpene metabolism. Cloning, expression, and characterization of (-)-isopiperitenol/(-)-carveol dehydrogenase of peppermint and spearmint (2005), Plant Physiol., 137, 863-872.
[Sato-Masumoto 2014] Sato-Masumoto, N.; Ito, M. Isolation and characterization of isopiperitenol dehydrogenase from piperitenone-type Perilla (2014), Biol. Pharm. Bull., 37, 847-852.
[Rahimi 2017] Rahimi, Y.; Taleei, A.; Ranjbar, M. Changes in the expression of key genes involved in the biosynthesis of menthol and menthofuran in Mentha piperita L. under drought stress (2017), Acta Physiol. Plant., 39, 341 .